MNXR205988: reaction in the MetaNetX namespace

Reaction: sn-glycero-3-phospho-(1'-rac-glycerol) (MNXM1106891) + (9Z)-hexadecenoate (MNXM1107900) + H(+) (MNXM1) = 2-(9Z-hexadecenoyl)-sn-glycero-3-phospho-(1'-sn-glycerol) (MNXM473826) + H2O (WATER)
Mass and charge balanced.
Compounds:
- sn-glycero-3-phospho-(1'-rac-glycerol) (MNXM1106891; chebi:84515), C6H14O8P, charge -1, SMILES O=P([O-])(OCC(O)CO)OC[C@H](O)CO
- (9Z)-hexadecenoate (MNXM1107900; chebi:32372), C16H29O2, charge -1, SMILES CCCCCC/C=C\CCCCCCCC(=O)[O-]
- H(+) (MNXM1; mnx:PROTON), H, charge 1, SMILES [H+]
- 2-(9Z-hexadecenoyl)-sn-glycero-3-phospho-(1'-sn-glycerol) (MNXM473826; slm:000046403), C22H42O9P, charge -1, SMILES CCCCCC/C=C\CCCCCCCC(=O)O[C@H](CO)COP(=O)([O-])OC[C@@H](O)CO
- H2O (WATER; mnx:WATER), H2O, charge 0, SMILES [H]O[H]

The same reaction in each source database:
- VMH LPLIPAL2G161: Water + 2-Acyl-sn-glycero-3-phosphoglycerol (n-C16:1) => h + Hexadecenoate (n-C16:1) + Glycerophosphoglycerol
